# Phosphoribosylformylglycinamidine cyclo-ligase (purM, b2499, UniProt P08178); also called AIR synthase, AIRS, Phosphoribosyl-aminoimidazole synthetase

Organism: Escherichia coli K-12 MG1655
EC: 6.3.3.1
Location: Cytoplasm
General function: Involved in catalytic activity
Specific function: ATP + 2-(formamido)-N(1)-(5-phospho-D- ribosyl)acetamidine = ADP + phosphate + 5-amino-1-(5-phospho-D- ribosyl)imidazole

## Pathways
Thiamin diphosphate biosynthesis (PW002028); purine nucleotides de novo biosynthesis (PW000910); purine nucleotides de novo biosynthesis 1435709748 (PW000960); purine nucleotides de novo biosynthesis 2 (PW002033)

## Metabolites
2-(Formamido)-N(1)-(5-phospho-D-ribosyl)acetamidine; 2-(Formamido)-N1-(5-phospho-D-ribosyl)acetamidine; 5-Aminoimidazole ribonucleotide; Adenosine triphosphate; ADP; Hydrogen ion; Inorganic phosphate; Phosphate; Phosphoribosylformylglycineamidine

## Gene Ontology
Component: cell part; cytoplasm; intracellular part
Function: catalytic activity; cyclo-ligase activity; ligase activity; ligase activity, forming carbon-nitrogen bonds; phosphoribosylformylglycinamidine cyclo-ligase activity
Process: 'de novo' IMP biosynthetic process; cellular nitrogen compound metabolic process; IMP biosynthetic process; metabolic process; nitrogen compound metabolic process; nucleobase, nucleoside and nucleotide metabolic process; nucleobase, nucleoside, nucleotide and nucleic acid metabolic process; nucleoside phosphate metabolic process; nucleotide metabolic process; purine nucleoside monophosphate biosynthetic process; purine nucleotide biosynthetic process; purine nucleotide metabolic process; purine ribonucleoside monophosphate biosynthetic process

## References
PMID 9278503, PMID 16738553, PMID 10508786, PMID 9298646, PMID 3530323, PMID 3015935, PMID 9205837